Automatic matches of the figure's words to Homo sapiens gene names (unchecked): ORAI1, TRPM7, ZAP70, TRPM2, TRPM4, FOXP3, IL2

Caption: Altered Ca2+signaling in T cells during aging—impact of ion channel expression and function. Calcium signaling in T cells, mediated by several types of channels, pumps, and receptors, is part of a crucial activation pathway, leading to proliferation, differentiation, and various effector functions. Antigen recognition through T cell receptors (TCRs) initiates the phosphorylation of multiple adaptor proteins. Activation of PLCγ1, followed by inositol triphosphate (IP3) production, induces Ca2+ release from ER calcium stores by binding to its receptor (IP3R). The decrease of [Ca2+]ER activates STIM, which translocates to the plasma membrane and causes store-operated calcium entry (SOCE) through direct interactions with Orai channels. The increased cytosolic Ca2+ concentration leads to the activation of calcineurin, dephosphorylation and nuclear translocation of NFAT resulting in expression of IL2, CD25, Foxp3, and further components essential for T cell function. Other ion channels including (non-selective) TRPC and TRPM2/7, CaV channels (e.g., CaV3.1), and purinergic ionotropic receptors (e.g., P2X7) mediate Ca2+ influx during T cell activation. Additionally, ion channels like potassium channels (e.g., KV1.3, KCa3.1) or TRPM4 indirectly regulate Ca2+ influx through de- or hyperpolarization of the plasma membrane. Besides alterations in TCR activation, also Ca2+signaling changes during aging. STIM1 and STIM2 expression levels are reduced (↓). Orai channel expression is still under investigation but Orai2 mRNA expression is decreased (↓). In contrast, PMCA4 expression increases with age (↑) leading to higher Ca2+ extrusion. Inhibition of KV1.3 or KCa3.1 causes age- and subtype- dependent differences in Ca2+ influx patterns (↯). Possible changes in expression or function of other ion channels during aging are largely unknown (?).
Paper: Altered Ca2+ Homeostasis in Immune Cells during Aging: Role of Ion Channels. Dorina Zöphel, et al. Int J Mol Sci. 2021 Jan;22(1):110. PMC7794837, F1
Pathway figure: Altered Ca2+signaling in T cells during aging—impact of ion channel expression and function
